RAF family
Organism: Homo sapiens
Source: HGNC, mainclass

Members (5):
ARAF, BRAF, KSR1, KSR2, RAF1